PMID:22878500 Bap1 mouse
GO-CAM causal activity model. Organism: Mus musculus.

Activities:
1. activity of Bap1 [PMID 22878500]
   part of: in utero embryonic development [PMID 22878500]
2. activity of Bap1 [PMID 22878500]
   part of: spleen development [PMID 22878500]
3. activity of Bap1 [PMID 22878500]
   part of: cell population proliferation (occurs in myeloid cell) [PMID 22878500]
4. activity of Bap1 [PMID 22878500]
   part of: tissue homeostasis (occurs in extramedullary cell) [PMID 22878500]
5. activity of Bap1 [PMID 22878500]
   part of: common myeloid progenitor cell proliferation (occurs in lymph node) [PMID 22878500]
6. activity of Bap1 [PMID 22878500]
   part of: common myeloid progenitor cell proliferation (occurs in bone marrow) [PMID 22878500]
7. activity of Bap1 [PMID 22878500]
   part of: erythrocyte differentiation [PMID 22878500]
8. activity of Bap1 [PMID 22878500]
   part of: erythrocyte maturation [PMID 22878500]
9. activity of Bap1 [PMID 22878500]
   part of: leukocyte proliferation [PMID 22878500]
10. activity of Bap1 [PMID 22878500]
   part of: thrombocyte differentiation [PMID 22878500]
11. activity of Bap1 [PMID 22878500]
   part of: nucleate erythrocyte differentiation [PMID 22878500]
12. activity of Bap1 [PMID 22878500]
   part of: neutrophil differentiation [PMID 22878500]
13. activity of Bap1 [PMID 22878500]
   part of: granulocyte differentiation [PMID 22878500]
14. activity of Bap1 [PMID 22878500]
   part of: platelet morphogenesis [PMID 22878500]
15. activity of Bap1 [PMID 22878500]
   part of: mitotic cell cycle [PMID 22878500]
16. activity of Bap1 [PMID 22878500]
   part of: myeloid cell apoptotic process [PMID 22878500]
17. activity of Bap1 [PMID 22878500]
   part of: gene expression [PMID 22878500]
18. activity of Bap1 [PMID 22878500]
   part of: hematopoietic stem cell homeostasis [PMID 22878500]
19. protein binding, enabled by Hcfc1 [PMID 22878500]
20. protein binding, enabled by Ogt [PMID 22878500]
21. protein binding, enabled by Kdm1b [PMID 22878500]
22. protein binding, enabled by Asxl1 [PMID 22878500]
23. protein binding, enabled by Asxl2 [PMID 22878500]
24. protein binding, enabled by Bap1 [PMID 22878500]
25. chromatin DNA binding, enabled by Bap1 [PMID 22878500]
26. chromatin DNA binding, enabled by Hcfc1 [PMID 22878500]
27. chromatin DNA binding, enabled by Ogt [PMID 22878500]

Gene products: Asxl1, Asxl2, Bap1, Hcfc1, Kdm1b, Ogt